# TDA9 regulon

Organism: Saccharomyces cerevisiae S288c
Source: YEASTRACT+
Targets: 225 genes: 10 with DNA binding evidence, 216 with expression evidence, 1 with both
Sign: positive means that the factor raises the gene's expression

Chip-on-chip (direct evidence; Harbison 2004, PMID 15343339). Strain S288c. Condition: YPD medium; mid-log phase. Genes bound (8):
YCR018C-A, MAK32, YDR042C, YDR278C, RPA34, YLR112W, PDR5, DFR1

RT-PCR - wt vs mutant promoter sequence (direct evidence; Walkey 2012, PMID 23240040). Strain S288c. Condition: mid-log phase. Genes positively regulated (2):
ALD4, ALD6

Microarray analysis - wt vs TF mutant (indirect evidence; Reimand 2010, PMID 20385592). Strain S288c. Condition: YPD medium; mid-log phase. Genes positively regulated (1):
YML094C-A

Microarray analysis - WT vs TF Deletion (indirect evidence; Reimand 2010, PMID 20385592). Strain BY4741; S288C; R1158. Condition: Standard YPD conditions Dataset ewxtracted from The Longhorn Array Database (LAD). Transcription factor gene deletion. Genes negatively regulated (83):
PHO5, FTH1, PHO89, AGP1, CIT2, AKR1, CCC2, PHM6, PHO8, SIT1, MIG3, ERG28, GPP2, FTR1, YFR054C, PYC1, ERG4, ERG26, ERG25, YGR130C, CAF130, ECL1, YGR151C, YGR176W, ATF2,
GND2, ARN2, PCL5, SPL2, SOL3, GND1, PHO12, BAT2, DAN1, DAN4, GMH1, YSR3, FRE8, ERG3, ERG27, TIS11, PUT1, YLR152C, TAG1, HMX1, DIC1, TAL1, TAF8, YAP1, ERG5,
MSS1, RCH1, ARG80, YMR315W, YMR316C-B, YMR317W, YNL338W, ZWF1, ESBP6, CYB5, IDH1, NCE103, YNR068C, ENB1, GRE2, YOL150C, TIR2, HES1, MCH5, COT1, YOR338W, FRE3, FIT2, FIT3, PBI1,
CAR1, VTC3, CTF19, IRC15, GDH3, SSA1, PHO11, NET1

Microarray analysis - WT vs TF Deletion (indirect evidence; Reimand 2010, PMID 20385592). Strain BY4741; S288C; R1158. Condition: Standard YPD conditions Dataset ewxtracted from The Longhorn Array Database (LAD). Transcription factor gene deletion. Genes positively regulated (132):
OPY1, GPX2, YPT10, TSC10, KRR1, FUS1, YDL241W, RPL31A, NAT1, YDL012C, HEM13, TMS1, RUB1, TAF12, SWI5, HMO1, YDR209C, SUR2, HNT2, VMA8, SMB1, MYG1, EMP47, GYP8, STE2,
ERJ5, MLC1, OCH1, AGA2, MCY1, PAC10, TPO2, RPL24B, TNA1, GOS1, ARD1, CUP1-1, CUP1-2, CRP1, YIL175W, FKH1, SGA1, BAR1, ELO1, LSM1, RPS5, YRA2, ELF1, CWP2, YKL053W,
ASK1, SFK1, PHD1, UGP1, BCH2, MLP1, RPL8B, MLO50, SHM2, SRN2, RNH203, NMT1, YPT6, ADE13, URA4, GIM5, TDA9, RPS1B, TSA1, YOX1, PLB2, ADH3, YMR119W-A, ADE17, GAT2,
RPL13B, TIF34, EAR1, CLN1, GAS3, TAF9, TIF11, YMR304C-A, SCW10, GAS1, YMR321C, TOS6, PCL1, PDR17, RHO5, YNL146W, RPS7B, RHO2, YNL089C, YNL058C, YNL057W, ZNG1, AGA1, DCP1, RIB4,
SMF1, MDY2, ZEO1, ETT1, MSA1, VPS17, MTR10, HIS3, YOR203W, WTM2, SCP1, ATF1, SAM4, RPL36B, ETL1, SVS1, TFB2, TIM50, ALD6, SWI1, SUT2, MET16, FUN26, ADE1, KIN3,
PAU7, YAR075W, YBL028C, RPL19B, TIP1, TEC1, RPL19A

Systematic name: YML081W
Product: Tda9p
